Protein: Slc29a1 (solute carrier family 29 (nucleoside transporters), member 1)
Species: Mus musculus
Database: PhosphoSitePlus regulatory sites
Protein type: Membrane protein, integral; Membrane protein, multi-pass; Transporter; Transporter, SLC family
UniProt: Q9JIM1

Modified sites with a known effect (1):
- S254 phosphorylation: ETKLDLIsKGEEPKG | domain Nucleoside_tran | function: activity, induced; molecular association, regulation | process: cell growth, induced | protein binding: SLC29A1 (disrupted) | PMID 17520485
